Andrographolide against respiratory syncytial virus infection
New insight into the epidemiological trends of respiratory syncytial virus infection and the underlying anti-respiratory syncytial virus mechanisms of andrographolide: integrating Global Burden of Disease database, network pharmacological analysis, and in vitro experiments. Lianzhan Huang, et al. Microbiol Spectr. 2026 Jan;14(1). PMC12772385, F11

Mechanism of andrographolide against respiratory syncytial virus infection. Andrographolide competitively inhibits viral binding to host cell receptors, mainly the CX3CR1 receptor, thereby blocking its interaction with the host cell and preventing infection. It also inhibits activation of the ROS/NF-κB/TXNIP pathway mediated by CX3CR1 induced by respiratory syncytial virus infection, thereby inhibiting oxidative stress and inflammatory responses

Candidate Homo sapiens genes, from OCR of the figure and alias matching: CX3CR1, CX3CL1, TXNIP, TNF
